gltI-sroC-gltJKL
Escherichia coli K-12 MG1655, RegulonDB 14.5

Location: 684530-687747, reverse strand
Promoter sequences: the transcription start is the capital letter

Genes in order:
1. gltI (b0655): glutamate/aspartate ABC transporter periplasmic binding protein
2. sroC (b4763): small regulatory RNA SroC
3. gltJ (b0654): glutamate/aspartate ABC transporter membrane subunit GltJ
4. gltK (b0653): glutamate/aspartate ABC transporter membrane subunit GltK
5. gltL (b0652): glutamate/aspartate ABC transporter ATP binding subunit

Transcription units:
- gltI, sroC, gltJ, gltK, gltL, from promoter gltIp1 (sigma70), start -149 from gltI, sequence aataggctgattcaaggcatttacgggagaaaaaatcggctcaaacatgaagaaatgaaaTgactgagtcagccgagaaga; activated by FlhDC. Unrated evidence, PMID 32571968.
- gltI, sroC, gltJ, gltK, gltL, from promoter gltIp2 (sigma54). Unrated evidence, PMID 11121068.
